MNXR114038: 3-amino-4-hydroxybenzoate:N-acetyl-L-cysteine:oxygen oxidoreductase

Reaction: grixazone B + CO2 + 4 H2O = H(+) + 2 3-amino-4-hydroxybenzoate + 2 O2 + N-acetyl-L-cysteine
Mass and charge balanced.
Compounds:
- grixazone B (MNXM114678; chebi:73483), C18H13N3O7S, charge -2, SMILES CC(=O)N[C@@H](CSC1=C(N)C(=O)C=C2OC3=C(C=C(C(=O)[O-])C=C3)N=C21)C(=O)[O-]
- CO2 (MNXM13; chebi:16526), CO2, charge 0, SMILES O=C=O
- H2O (WATER; mnx:WATER), H2O, charge 0, SMILES [H]O[H]
- H(+) (MNXM1; mnx:PROTON), H, charge 1, SMILES [H+]
- 3-amino-4-hydroxybenzoate (MNXM5513; chebi:60005), C7H6NO3, charge -1, SMILES NC1=CC(C(=O)[O-])=CC=C1O
- O2 (MNXM735438; chebi:15379), O2, charge 0, SMILES O=O
- N-acetyl-L-cysteine (MNXM98606; chebi:78236), C5H8NO3S, charge -1, SMILES CC(=O)N[C@@H](CS)C(=O)[O-]
EC numbers: 1.10.3.15 (grixazone synthase)

The same reaction in each source database:
- KEGG R10720 (3-amino-4-hydroxybenzoate:N-acetyl-L-cysteine:oxygen oxidoreductase): 2 3-Amino-4-hydroxybenzoate + Acetylcysteine + 2 Oxygen <=> Grixazone B + 4 H2O + CO2
- MetaCyc RXN-15414: 2 3-amino-4-hydroxybenzoate + N-acetyl-L-cysteine + 2 dioxygen + H+ => grixazone B + 4 H2O + CO2
- Rhea 41420: 2 3-amino-4-hydroxybenzoate + N-acetyl-L-cysteine + 2 O2 + H(+) = grixazone B + CO2 + 4 H2O
- ModelSEED rxn40454 (3-amino-4-hydroxybenzoate:N-acetyl-L-cysteine:oxygen oxidoreductase): 2 O2 + H+ + Acetylcysteine + 2 3,4-AHBA = 4 H2O + CO2 + Grixazone B
